Relations of Homo sapiens GTPBP3 in Comparative Toxicogenomics Database, through Pathway Commons

GTPBP3 is affected by (-)-demecolcine [PMID 23649840]; 17beta-estradiol [PMID 22574217]; 2,3,7,8-tetrachlorodibenzodioxine [PMID 29704546]; 2-methylcholine [PMID 21179406]; 2-palmitoylglycerol [PMID 37199045]; Arsenic [PMID 18414638]; CH-223191 [PMID 29704546]; Copper [PMID 20971185]; N(alpha)-methyl-L-tryptophan [PMID 31054353]; Vincristine [PMID 23649840]; butanal [PMID 26079696]; cadmium atom [PMID 35301059]; copper(II) sulfate [PMID 19549813]; dicrotophos [PMID 28302478]; lead(0) [PMID 31636367]; menadione [PMID 20044591]; perfluorooctanoic acid [PMID 26879310]; potassium dichromate [PMID 23718831]; silicon dioxide [PMID 25895662]; sunitinib [PMID 31533062]; urethane [PMID 28818685]; valproic acid [PMID 23179753, 29154799].